Relations of Homo sapiens CSNK1G2-AS1 in Comparative Toxicogenomics Database, through Pathway Commons

CSNK1G2-AS1 is affected by Resveratrol [PMID 23557933]; aristolochic acid A [PMID 33212167]; bisphenol A [PMID 31715268]; cisplatin [PMID 27392435]; valproic acid [PMID 29154799].